MRPL12: innate immunity interactions
Curated in InnateDB. Organism: Homo sapiens.

- ADRB2 physically associates with MRPL12 (physical association). coimmunoprecipitation, epithelial cell, embryonic kidney cell line, PMID 23798571